Organism: Homo sapiens
Source: CollecTRI2
Regulator class: DNA-binding transcription factor
Content: signed links from curated resources and from text mining of abstracts (ExTRI2); counts in brackets are statements of an increase or a decrease

Activated targets (61):
- ACTA1 (actin alpha 1, skeletal muscle): ExTRI2, NTNU Curated; PMID 9670917, 33713163
- APOBEC3B (apolipoprotein B mRNA editing enzyme catalytic subunit 3B): ExTRI2 (2 up, 0 down); PMID 28077648
- BMI1 (BMI1 proto-oncogene, polycomb ring finger): ExTRI2; PMID 37312627
- BZW2 (basic leucine zipper and W2 domains 2): ExTRI2; PMID 36608137
- CCBE1 (collagen and calcium binding EGF domains 1): ExTRI2 (3 up, 0 down); PMID 36781122
- CCN2 (cellular communication network factor 2): ExTRI2, SIGNOR, NTNU Curated (5 up, 3 down); PMID 33358571, 21701496, 22329991, 36274941, 36347239, 31559693, 22918238
- CCNE1 (cyclin E1): ExTRI2; PMID 31455378, 36274941
- CCNE2 (cyclin E2): ExTRI2; PMID 31455378
- CCNL2 (cyclin L2): ExTRI2; PMID 28315328
- CDKN2A (cyclin dependent kinase inhibitor 2A): ExTRI2 (2 up, 0 down); PMID 26487755
- CDX2 (caudal type homeobox 2): ExTRI2, GEREDB (12 up, 2 down); PMID 19289085, 37295962, 38206180, 35700449, 20505164, 23791728, 18083014, 17913785 and 3 more
- EIF2AK3 (eukaryotic translation initiation factor 2 alpha kinase 3): ExTRI2; PMID 32800942
- ERBB2 (erb-b2 receptor tyrosine kinase 2): ExTRI2; PMID 30025876, 34309973
- FGFR1 (fibroblast growth factor receptor 1): ExTRI2, GEREDB, NTNU Curated (14 up, 0 down); PMID 19285023, 22433836
- GATA3 (GATA binding protein 3): ExTRI2 (7 up, 1 down); PMID 37295962, 38206180, 35700449, 20081188, 32389642
- GJA1 (gap junction protein alpha 1): ExTRI2; PMID 22652601
- GJA4 (gap junction protein alpha 4): ExTRI2; PMID 22652601
- GJA5 (gap junction protein alpha 5): ExTRI2; PMID 22652601
- HIF1A (hypoxia inducible factor 1 subunit alpha): ExTRI2, GEREDB, NTNU Curated (11 up, 1 down); PMID 19236848, 21540178, 24213609, 34196069
- HSPA12B (heat shock protein family A (Hsp70) member 12B): ExTRI2; PMID 32790647
- HSPA1A (heat shock protein family A (Hsp70) member 1A): ExTRI2; PMID 33860124
- HSPA4 (heat shock protein family A (Hsp70) member 4): ExTRI2; PMID 33860124
- HSPA6 (heat shock protein family A (Hsp70) member 6): ExTRI2; PMID 33860124
- HSPH1 (heat shock protein family H (Hsp110) member 1): ExTRI2; PMID 35986277
- IGFBP1 (insulin like growth factor binding protein 1): ExTRI2, NTNU Curated (4 up, 0 down); PMID 22843786
- IRS1 (insulin receptor substrate 1): ExTRI2; PMID 30679431
- JAG1 (jagged canonical Notch ligand 1): ExTRI2; PMID 23419361
- KIF4A (kinesin family member 4A): ExTRI2 (3 up, 0 down); PMID 34003522
- KL (klotho): ExTRI2 (2 up, 0 down); PMID 26041389
- KRT8 (keratin 8): ExTRI2; PMID 38206180, 23195226
- LGR5 (leucine rich repeat containing G protein-coupled receptor 5): ExTRI2 (2 up, 0 down); PMID 34826093
- LOX (lysyl oxidase): ExTRI2; PMID 29766649
- MAD2L1 (mitotic arrest deficient 2 like 1): ExTRI2; PMID 36599972
- MET (MET proto-oncogene, receptor tyrosine kinase): ExTRI2; PMID 33087321
- MMP9 (matrix metallopeptidase 9): ExTRI2; PMID 33069758, 31816819
- MYH7 (myosin heavy chain 7): GEREDB; PMID 9670917
- MYOG (myogenin): ExTRI2 (2 up, 0 down); PMID 21701496, 31328806
- NOS3 (nitric oxide synthase 3): ExTRI2; PMID 22433836
- NR5A1 (nuclear receptor subfamily 5 group A member 1): ExTRI2; PMID 18579725
- NT5DC2 (5'-nucleotidase domain containing 2): ExTRI2; PMID 33993634
- PGLS (6-phosphogluconolactonase): ExTRI2; PMID 35149670
- PIEZO1 (piezo type mechanosensitive ion channel component 1 (Er blood group)): ExTRI2; PMID 35988445
- PKM (pyruvate kinase M1/2): ExTRI2; PMID 34196069
- PKMYT1 (protein kinase, membrane associated tyrosine/threonine 1): ExTRI2 (3 up, 0 down); PMID 37729973
- PPP1CB (protein phosphatase 1 catalytic subunit beta): GEREDB; PMID 15520314
- RANBP1 (RAN binding protein 1): ExTRI2; PMID 34615998
- REG1B (regenerating family member 1 beta): ExTRI2 (2 up, 0 down); PMID 30694514, 29090282
- S1PR1 (sphingosine-1-phosphate receptor 1): ExTRI2, NTNU Curated (4 up, 0 down); PMID 24520353
- SATB2 (SATB homeobox 2): ExTRI2; PMID 36598364
- SERPINE1 (serpin family E member 1): ExTRI2; PMID 33097058
- SIX1 (SIX homeobox 1): ExTRI2; PMID 33628048
- SNAI2 (snail family transcriptional repressor 2): ExTRI2; PMID 29667772, 31949557
- SPP1 (secreted phosphoprotein 1): ExTRI2; PMID 33087321
- TCF4 (transcription factor 4): ExTRI2; PMID 28051067
- TIAM1 (TIAM Rac1 associated GEF 1): ExTRI2; PMID 35773411
- UCHL3 (ubiquitin C-terminal hydrolase L3): ExTRI2; PMID 36813921
- UHRF1 (ubiquitin like with PHD and ring finger domains 1): ExTRI2; PMID 33867842
- USP49 (ubiquitin specific peptidase 49): ExTRI2; PMID 35318441
- VEGFA (vascular endothelial growth factor A): ExTRI2, TRRUST, GEREDB, NTNU Curated (13 up, 7 down); PMID 22761647, 20702774, 15073166, 17652751
- VEGFB (vascular endothelial growth factor B): ExTRI2, NTNU Curated (7 up, 0 down); PMID 21169295
- YAP1 (Yes1 associated transcriptional regulator): ExTRI2 (5 up, 1 down); PMID 29157094, 38206180, 27966820, 29339449, 27425596, 23542177

Repressed targets (23):
- ACADL (acyl-CoA dehydrogenase long chain): ExTRI2; PMID 37151879
- ALPP (alkaline phosphatase, placental): ExTRI2; PMID 33713163
- BGLAP (bone gamma-carboxyglutamate protein): ExTRI2; PMID 33713163
- BTG2 (BTG anti-proliferation factor 2): ExTRI2; PMID 31924214
- CDH1 (cadherin 1): ExTRI2 (1 up, 1 down); PMID 29667772, 31949557, 34951409
- CDH2 (cadherin 2): ExTRI2 (0 up, 2 down); PMID 34951409, 31949557
- CDKN1A (cyclin dependent kinase inhibitor 1A): ExTRI2 (1 up, 2 down); PMID 26041389
- CDKN1B (cyclin dependent kinase inhibitor 1B): ExTRI2; PMID 25970772
- CGB5 (chorionic gonadotropin subunit beta 5): ExTRI2; PMID 32482863
- CGB7 (chorionic gonadotropin subunit beta 7): ExTRI2; PMID 32482863
- CTNNB1 (catenin beta 1): ExTRI2 (1 up, 1 down); PMID 35404538, 33713163
- DCTN6 (dynactin subunit 6): ExTRI2 (0 up, 3 down); PMID 25970772
- GSK3B (glycogen synthase kinase 3 beta): ExTRI2; PMID 33713163
- HBG1 (hemoglobin subunit gamma 1): ExTRI2; PMID 34569056
- IL1B (interleukin 1 beta): ExTRI2; PMID 24213609
- IL6 (interleukin 6): ExTRI2; PMID 24213609
- IRF2BP2 (interferon regulatory factor 2 binding protein 2): ExTRI2; PMID 31538665
- POU5F1 (POU class 5 homeobox 1): ExTRI2 (0 up, 2 down); PMID 17913785, 35700449, 31130592
- RUNX2 (RUNX family transcription factor 2): ExTRI2; PMID 33713163
- SOX2 (SRY-box transcription factor 2): ExTRI2 (1 up, 4 down); PMID 31444221, 31130592, 31399556, 35700449
- TP53 (tumor protein p53): ExTRI2 (0 up, 2 down); PMID 26041389
- VIM (vimentin): ExTRI2 (3 up, 2 down); PMID 36186582, 34951409, 31949557, 26387538
- WNT3A (Wnt family member 3A): ExTRI2 (1 up, 1 down); PMID 34951409, 33713163

Targets with no sign in the literature, given a positive sign by the database's default rules (34):
- S100B (S100 calcium binding protein B): NTNU Curated; PMID 12388300
- NFKBIA (NFKB inhibitor alpha): ExTRI2; PMID 34113355
- EDN2 (endothelin 2): ExTRI2; PMID 24325916
- CCL2 (C-C motif chemokine ligand 2): ExTRI2; PMID 34459091
- ANG (angiogenin): ExTRI2; PMID 24325916
- ADM (adrenomedullin): ExTRI2; PMID 24325916
- OSR2 (odd-skipped related transciption factor 2): ExTRI2; PMID 24325916
- ADIPOQ (adiponectin, C1Q and collagen domain containing): ExTRI2; PMID 30209132
- CCND1 (cyclin D1): ExTRI2; PMID 36274941, 27966820
- MYC (MYC proto-oncogene, bHLH transcription factor): ExTRI2; PMID 27966820
- CDH5 (cadherin 5): ExTRI2; PMID 21540178
- IGFL1 (IGF like family member 1): ExTRI2; PMID 34052325
- SGK1 (serum/glucocorticoid regulated kinase 1): ExTRI2; PMID 33517828
- HMGA2 (high mobility group AT-hook 2): ExTRI2; PMID 35366053
- CALD1 (caldesmon 1): ExTRI2; PMID 24325916
- ITGAV (integrin subunit alpha V): ExTRI2; PMID 36613819
- PLAGL2 (PLAG1 like zinc finger 2): ExTRI2; PMID 37145265
- CD44 (CD44 molecule (IN blood group)): ExTRI2; PMID 34000008
- FSCN1 (fascin actin-bundling protein 1): ExTRI2; PMID 24325916
- SLC2A3 (solute carrier family 2 member 3): ExTRI2; PMID 35178446
- FGFR2 (fibroblast growth factor receptor 2): ExTRI2; PMID 18083014
- EOMES (eomesodermin): ExTRI2; PMID 18083014
- BCL2 (BCL2 apoptosis regulator): ExTRI2; PMID 35611809, 31924214
- C1QA (complement C1q A chain): ExTRI2; PMID 30209132
- CCNA2 (cyclin A2): ExTRI2; PMID 32482863
- ARID5B (AT-rich interaction domain 5B): ExTRI2; PMID 24325916
- RASGRF1 (Ras protein specific guanine nucleotide releasing factor 1): ExTRI2; PMID 35773411
- TCF7 (transcription factor 7): ExTRI2; PMID 32822226
- TRIM59 (tripartite motif containing 59): ExTRI2; PMID 37978515
- CDK6 (cyclin dependent kinase 6): ExTRI2; PMID 32482863
- PPARG (peroxisome proliferator activated receptor gamma): ExTRI2; PMID 30622240, 30209132
- PRIM1 (DNA primase subunit 1): ExTRI2; PMID 37741096
- SLC1A5 (solute carrier family 1 member 5): ExTRI2; PMID 29208682
- ZNF436 (zinc finger protein 436): ExTRI2; PMID 35366053

Regulator: TEAD4 (TEA domain transcription factor 4)
